D-sorbitol degradation I (MetaCyc pathway)

3 reactions in ModelSEED biochemistry, ordered through shared intermediates.

1. NAD + Sorbitol <=> NADH + H+ + beta-D-Fructose
  D-sorbitol 2-dehydrogenase, rxn37282; EC 1.1.1.14; dG'0 1.8 +/- 1.0 kcal/mol (openTECR)
2. ATP + beta-D-Fructose <=> ADP + H+ + beta-D-Fructose 6-phosphate
  ATP:D-fructose 6-phosphotransferase, rxn15435; EC 2.7.1.1, 2.7.1.4; dG'0 -3.8 +/- 1.5 kcal/mol (dGPredictor)
3. D-Fructose <=> beta-D-Fructose
  unnamed reaction, rxn47175; dG'0 0.6 +/- 0.4 kcal/mol (eQuilibrator)

Classes: Sugar Alcohol Degradation; Sugar Derivative Degradation; Secondary Metabolite Degradation; Degradation/Utilization/Assimilation